# ESRRB (estrogen related receptor beta)

Organism: Homo sapiens
Source: CollecTRI
Content: signed transcription factor to target gene interactions collected from curated and text-mined resources

Activated targets (4):
- CDKN1A (cyclin dependent kinase inhibitor 1A): ExTRI, NTNU curated; PMID 18071305
- NR0B1 (nuclear receptor subfamily 0 group B member 1): ExTRI, Pavlidis2021; PMID 23169531, 23508100
- POU5F1 (POU class 5 homeobox 1): ExTRI, NTNU curated; PMID 18957414
- NANOG (Nanog homeobox): ExTRI, NTNU curated; PMID 18662995

Repressed targets (1):
- BRCA2 (BRCA2 DNA repair associated): NTNU curated; PMID 18765668

Targets with no sign in the literature, counted as activated by default (7):
- BCAS2 (BCAS2 pre-mRNA processing factor): TRRUST; PMID 24667650
- CDH1 (cadherin 1): ExTRI; PMID 24667650
- ESRRB (estrogen related receptor beta): ExTRI; PMID 18662995
- FST (follistatin): ExTRI; PMID 24667650
- NRIP1 (nuclear receptor interacting protein 1): ExTRI; PMID 16439465
- OTX2 (orthodenticle homeobox 2): ExTRI; PMID 21602925
- THRA (thyroid hormone receptor alpha): ExTRI; PMID 16439465
